# ZNF622
Type: protein
Organism: Homo sapiens
Identifier: Q969S3
Protein name: Cytoplasmic 60S subunit biogenesis factor ZNF622

Curated causal relations that act on it:
- MAP3K5 (Mitogen-activated protein kinase kinase kinase 5) up-regulates ZNF622 by phosphorylation at Thr318 (KGKSFYStEAVQAHM), Ser314 (WCNEKGKsFYSTEAV).
  Evidence (PMID 21771788; Homo sapiens): Ask1 directly phosphorylated zpr9 at ser(314) and thr(318), suggesting that zpr9 can act as an ask1 substrate. Ask1-mediated phosphorylation of zpr9 at ser(314) and thr(318) was also responsible for zpr9-induced apoptosis.